L-lactate dehydrogenase [cytochrome] (lldD, PA4771)

Organism: Pseudomonas aeruginosa PAO1
General function: Involved in catalytic activity
Specific function: (S)-lactate + 2 ferricytochrome c = pyruvate + 2 ferrocytochrome c + 2 H(+)

Reactions
L-Lactic acid + oxidized electron acceptor => Reduced acceptor + Pyruvic acid
L-Lactic acid + oxidized electron acceptor => Pyruvic acid + reduced electron acceptor
an oxidized electron acceptor + L-Lactic acid => a reduced electron acceptor + Pyruvic acid

Metabolites
Ferricytochrome c; Ferrocytochrome c; Hydrogen ion; L-Lactic acid; Menaquinol 8; Pyruvic acid; Ubiquinol-8; Ubiquinone-8

Gene Ontology
Function: binding; catalytic activity; FMN binding; L-lactate dehydrogenase (cytochrome) activity; lactate dehydrogenase activity; nucleotide binding; oxidoreductase activity; oxidoreductase activity, acting on CH-OH group of donors
Process: carboxylic acid metabolic process; cellular metabolic process; lactate metabolic process; metabolic process; monocarboxylic acid metabolic process; organic acid metabolic process; oxidation reduction; oxoacid metabolic process